Curated chemical-gene interactions, Comparative Toxicogenomics Database
Organism: Rattus norvegicus

Interactions in context:
- the compound inhibits the reaction [2-Acetylaminofluorene results in increased expression of CCN2 mRNA] (PMID 15940639)
- the compound promotes the reaction [Adenosine Triphosphate results in increased secretion of TAC1 protein] (PMID 16039053)
- the compound promotes the reaction [Capsaicin results in increased secretion of TAC1 protein] (PMID 16039053)
- the compound promotes the reaction [Kallidin results in increased secretion of TAC1 protein] (PMID 16039053)
- the compound promotes the reaction [Potassium Chloride results in increased secretion of TAC1 protein] (PMID 16039053)

Compound: Iloprost (MeSH D016285)
